Pathway figure: Overnutrition leads to increased gluconeogenic gene expression by altering gut microbiota and lipopolysaccharide (LPS) production
Paper: Alterations of Gut Microbiota by Overnutrition Impact Gluconeogenic Gene Expression and Insulin Signaling. Ling He. Int J Mol Sci. 2021 Feb;22(4):2121. PMC7924631, F1
Candidate Homo sapiens genes, from OCR of the figure and alias matching: CD14, TLR4, XBP1, CRTC2, FOXO1

Caption: Overnutrition leads to increased gluconeogenic gene expression by altering gut microbiota and lipopolysaccharide (LPS) production. (A) Overnutrition alters the composition of gut microbiota and increases LPS production along with decreased short chain fatty acid (SCFA) levels. Decreased SCFAs lead to the impairment of AMPK activity in intestinal epithelial cells, resulting in leaky gut and endotoxemia. (B) Elevated LPS induces acetyltransferase P300 via activation of the IRE1-XBP1 pathway in the endoplasmic reticulum (ER) stress in hepatocytes. Induced P300 upregulates gluconeogenic gene expression by directly binding to CREB, acetylating CRTC2 to prevent its nuclear exclusion and degradation, and driving Foxo1 gene expression. FOXO1 can bind to the promoter of the gluconeogenic gene to further increase gluconeogenic gene expression. TJ: tight junction. The solid arrows indicate the direct effects, and the dashed arrow indicates indirect effects.
